Ligand: glial cell derived neurotrophic factor (GDNF)
Organism: Homo sapiens

Receptors in cell-cell communication lists:
1. GFRA1 (GDNF family receptor alpha-1): listed by Kirouac 2010